Reaction: diphosphate (MNXM11) + omega, mono-trans, poly-cis-octaprenyl diphosphate (MNXM22528) = omega, mono-trans, poly-cis-heptaprenyl diphosphate (MNXM13312) + isopentenyl diphosphate (MNXM83)
Mass and charge balanced.
Compounds:
- diphosphate (MNXM11; chebi:33019), HO7P2, charge -3, SMILES [H]OP(=O)([O-])OP(=O)([O-])[O-]
- omega, mono-trans, poly-cis-octaprenyl diphosphate (MNXM22528; metacycM:CPD-11982), C40H65O7P2, charge -3, SMILES CC(C)=CCC/C(C)=C/CC/C(C)=C\CC/C(C)=C\CC/C(C)=C\CC/C(C)=C\CC/C(C)=C\CC/C(C)=C\COP(=O)([O-])OP(=O)([O-])[O-]
- omega, mono-trans, poly-cis-heptaprenyl diphosphate (MNXM13312; metacycM:CPD-11981), C35H57O7P2, charge -3, SMILES CC(C)=CCC/C(C)=C/CC/C(C)=C\CC/C(C)=C\CC/C(C)=C\CC/C(C)=C\CC/C(C)=C\COP(=O)([O-])OP(=O)([O-])[O-]
- isopentenyl diphosphate (MNXM83; chebi:128769), C5H9O7P2, charge -3, SMILES C=C(C)CCOP(=O)([O-])OP(=O)([O-])[O-]

The same reaction in each source database:
- MetaCyc: omega, mono-trans, poly-cis-heptaprenyl diphosphate + 3-methylbut-3-en-1-yl diphosphate = omega, mono-trans, poly-cis-octaprenyl diphosphate + diphosphate
- ModelSEED: Isopentenyldiphosphate + (2Z,6Z,10Z,14Z,18Z,22E)-heptaprenyl diphosphate = PPi + H+ + (2Z,6Z,10Z,14Z,18Z,22Z,26E)-octaprenyl diphosphate

Names: RXN-11021.c
EC numbers: 2.5.1; 2.5.1.-
Source identifiers: MetaCyc RXN-11021, ModelSEED rxn21319
MetaNetX MNXR116656
